Hippo signaling in embryogenesis and development
Hippo signaling in embryogenesis and development. Zhengming Wu, et al. Trends Biochem Sci. ;46(1):51-63. PMC7749079, F2

Crosstalk of the Hippo pathway with other developmental cues. Stimulation of GPCR can either positively or negatively affect YAP/TAZ activity in a manner dependent on the type of heterotrimeric G proteins coupled to the receptor. Notch intracellular domain (NICD), the effector of NOTCH signaling, enhances YAP/TAZ activity by promoting protein stability. TAZ binds SMAD, the effector of TGF-β signaling, to promote its nuclear translocation. YAP/TAZ are stimulated by Wnt ligands.

Automatic matches of the figure's words to Homo sapiens gene names (unchecked): FZD4, NMUR1, LPAR3, LGR6, MRGPRX3, MRGPRX4, GPR151, OXER1, GPRC6A, MRGPRX1, VN1R17P, GPR166P, GRM1, GRM2, GRM3, GRM4, GRM5, GRM6, GRM7, GRM8, CASR, GABBR1, GABBR2, GPR156, GPR158, GPR179, GPRC5A, GPRC5B, GPRC5C, GPRC5D, LATS2, LATS1, TAFAZZIN, WWTR1, YAP1, NOTCH1, NOTCH2, NOTCH3, NOTCH4, TEAD1, TEAD2, TEAD3, TEAD4, WNT1, WNT2, WNT2B, WNT3, WNT3A, WNT4, WNT6, WNT7A, WNT7B, WNT8A, WNT8B, WNT9A, WNT9B, WNT10A, WNT10B, WNT11, WNT16, WNT5A, WNT5B, TGFB1, TGFB2, TGFB3, SMAD1, SMAD4, SMAD5, SMAD6, SMAD7, SMAD9, SMAD2, SMAD3
